Pathway figure: Perpetuation of innate immune responses in sJIA
Paper: Pathogenesis of systemic juvenile idiopathic arthritis: some answers, more questions. Elizabeth D. Mellins, et al. Nat Rev Rheumatol. ;7(7):416-426. PMC4180659, F1
Text mining of the figure suggests these Homo sapiens genes: MYD88, TRAF6, TNF

Caption: Perpetuation of innate immune responses in sJIA. Innate immune pathways activated in sJIA are normally triggered by the recognition of pathogen-associated molecular patterns by TLRs expressed on innate immune cells, but can also be triggered by endogenous ligands in inflammatory conditions. These intracellular pathways lead to activation of the transcription factor NFκB, which is translocated into the nucleus where it upregulates expression of genes encoding several proinflammatory cytokines. These cytokines initiate the inflammatory cascade through their effects on the hypothalamus, bone marrow, liver and vascular endothelial cells. Activated vascular endothelial cells act as a procoagulant surface and are likely to contribute to the coagulopathy of sJIA.107 Antibodies against endothelial cells reportedly occur in sJIA,108 although the relevance of this latter finding is unclear. The cytokines also drive joint inflammation, by stimulating osteoclast-mediated bone resorption, osteoblast apoptosis, inhibition of chondrocyte proteoglycan synthesis and synoviocyte secretion of enzymes that degrade matrix and cartilage. Since signaling through IL-1R and IL-18R shares the downstream portion of the TLR4 signaling pathway, IL-1 and IL-18 provide positive feedback loops that further contribute to perpetuation of the inflammatory responses in sJIA. Abbreviations: IL-1R, IL-1 receptor; IL-18R, IL-18 receptor; M-CSF, macrophage colony-stimulating factor; NFκB, nuclear factor κB; sJIA, systemic juvenile idiopathic arthritis; TLR, Toll-like receptor; TNF, tumor necrosis factor; WBC, white blood cell.
